Regulon: FucR regulon
Organism: Bacteroides dorei DSM 17855
Source: RegPrecise 3
Regulator type: Transcription factor
Regulation mode: repressor
Size: 3 genes in 1 operons
Method: comparative genomics reconstruction; positions are relative to the first gene's start codon
Biological process: Fucose utilization
Effector: Fucose
Regulator family: GntR/Others
Regulator locus tag: BACDOR_02265
Regulog: FucR - Bacteroidaceae

Regulated operons:
Operon fucR-fucI-fucP
  Site: CTTTGCATCGGGACAGTTCAGCACAG at -59 (score 6.2)
  fucR (BACDOR_02265): Transcriptional regulator of fucose utilization, GntR family
  fucI (BACDOR_02264): L-fucose isomerase (EC 5.3.1.25)
  fucP (BACDOR_02263): L-fucose permease
